PTBP1: innate immunity interactions
Curated in InnateDB. Organism: Homo sapiens.

- APP interacts with PTBP1 (physical association). protein array, PMID 21832049
- BMI1 interacts with PTBP1 (physical association). coimmunoprecipitation, epithelial cell, prostate gland, PMID 24457600; affinity chromatography technology, PMID 24457600
- EED interacts with PTBP1 (physical association). anti bait coimmunoprecipitation, epithelial cell, prostate gland, PMID 24457600; affinity chromatography technology, PMID 24457600
- ISG15 physically interacts with PTBP1 (physical interaction). coimmunoprecipitation, epithelial cell, cervical cancer cell line, PMID 16009940
- PTBP1 interacts with CD40LG (physical association; CD40LG dna). electrophoretic mobility supershift assay, T cell, T-lymphocyte cell line, PMID 12509450
- PTBP1 interacts with CFTR (physical association). nucleic acid uv cross-linking assay, epithelial cell, cervical cancer cell line, PMID 14966131
- PTBP1 interacts with ISG15 (physical association). affinity chromatography technology, PMID 16009940; unspecified method, epithelial cell, cervical cancer cell line, PMID 16009940
- RNF2 interacts with PTBP1 (physical association). anti bait coimmunoprecipitation, epithelial cell, prostate gland, PMID 24457600; affinity chromatography technology, PMID 24457600
- SUZ12 interacts with PTBP1 (physical association). anti bait coimmunoprecipitation, epithelial cell, prostate gland, PMID 24457600; affinity chromatography technology, PMID 24457600